One subsystem of Bordbar2011_TissueSpecific-Myocyte_MetablicNetwork (BioModels MODEL1111070002), a genome-scale metabolic model of Homo sapiens: 12 reactions and 20 genes.

1. adenosylmethionine decarboxylase
   S-Adenosyl-L-methionine + H+ => S-Adenosylmethioninamine + CO2  (cytoplasm)
   Genes: NM_001634.4 or NM_001033059.1

2. spermidine synthase, EC 2.5.1.16
   S-Adenosylmethioninamine + Putrescine => 5-Methylthioadenosine + H+ + Spermidine  (cytoplasm)
   Genes: NM_003132.2

3. arginase (m), EC 3.5.3.1
   L-Arginine + H2O => L-Ornithine + Urea  (mitochondrion)
   Genes: NM_001172.3

4. ornithine carbamoyltransferase, mitochondrial, EC 2.1.3.3
   Carbamoyl phosphate + L-Ornithine <=> L-Citrulline + H+ + Phosphate  (mitochondrion)
   Genes: NM_000531.3

5. ornithine transaminase, mitochondrial
   2-Oxoglutarate + L-Ornithine <=> L-Glutamate + L-Glutamate 5-semialdehyde  (mitochondrion)
   Genes: NM_000274.1

6. argininosuccinate synthase, EC 6.3.4.5
   L-Aspartate + ATP + L-Citrulline => AMP + N(omega)-(L-Arginino)succinate + H+ + Diphosphate  (cytoplasm)
   Genes: NM_054012.2 or NM_000050.3

7. argininosuccinate lyase, EC 4.3.2.1
   N(omega)-(L-Arginino)succinate <=> L-Arginine + Fumarate  (cytoplasm)
   Genes: NM_001024946.1 or NM_000048.3 or NM_001024943.1 or NM_001024944.1

8. arginase, EC 3.5.3.1
   L-Arginine + H2O => L-Ornithine + Urea  (cytoplasm)
   Genes: NM_000045.2

9. ornithine decarboxylase, EC 4.1.1.17
   H+ + L-Ornithine => CO2 + Putrescine  (cytoplasm)
   Genes: NM_002539.1

10. fumarase, EC 4.2.1.2
   Fumarate + H2O <=> L-Malate  (cytoplasm)
   Genes: NM_000143.2

11. carbamoyl-phosphate synthase (ammonia)
   2 ATP + CO2 + H2O + Ammonium => 2 ADP + Carbamoyl phosphate + 3 H+ + Phosphate  (mitochondrion)
   Genes: NM_001875.2 or NM_001122633.1 or NM_001122634.1

12. HCO3 equilibration reaction, mitochondrial, EC 4.2.1.1
   CO2 + H2O <=> H+ + Bicarbonate  (mitochondrion)
   Genes: NM_007220.2 or NM_001739.1

Subsystem: Arginine Metabolism